Sterol Biosynthesis (MetaCyc pathway class)

ModelSEED biochemistry holds 261 reactions in this class.

Broader classes: Fatty Acid and Lipid Biosynthesis

Narrower classes: Ergosterol Biosynthesis; Iso-bile Acid Biosynthesis

Pathways whose reactions all fall in this class (25):
- 7-dehydroporiferasterol biosynthesis (10 reactions)
- allopregnanolone biosynthesis (2 reactions)
- bile acid biosynthesis, neutral pathway (42 reactions)
- cardenolide biosynthesis (3 reactions)
- cardenolide glucosides biosynthesis (7 reactions)
- cholesterol biosynthesis I (52 reactions)
- cholesterol biosynthesis II (via 24,25-dihydrolanosterol) (52 reactions)
- cholesterol biosynthesis III (via desmosterol) (50 reactions)
- epoxysqualene biosynthesis (5 reactions)
- ergosterol biosynthesis I (7 reactions)
- ergosterol biosynthesis II (8 reactions)
- geranyl diphosphate biosynthesis (1 reactions)
- iso-bile acids biosynthesis I (4 reactions)
- iso-bile acids biosynthesis II (4 reactions)
- lanosterol biosynthesis (1 reactions)
- methylerythritol phosphate pathway I (15 reactions)
- mevalonate pathway I (8 reactions)
- plant sterol biosynthesis (57 reactions)
- sterol:steryl ester interconversion (yeast) (4 reactions)
- superpathway of cholesterol biosynthesis (107 reactions)
- superpathway of ergosterol biosynthesis I (58 reactions)
- superpathway of ergosterol biosynthesis II (30 reactions)
- trans, trans-farnesyl diphosphate biosynthesis (3 reactions)
- ursodeoxycholate biosynthesis (bacteria) (2 reactions)
- zymosterol biosynthesis (35 reactions)